Malathion
Lucilia sericata, Comparative Toxicogenomics Database, MeSH D008294

Interactions in context:
- ALPHA-EST3 gene polymorphism results in decreased susceptibility to Malathion (PMID 16723400)
